Organism: Homo sapiens

Regulation collected from pathway and interaction resources:
1. Binding partners, no direction known: CALCOCO2 [HPRD, HuRI, IntAct, SPIKE; PMID 16189514, 32296183, 17145710]; CEP70 [HPRD, HuRI, IntAct, SPIKE; PMID 16189514, 19060904, 25416956, 32296183, 17145710]; DDX56 [HPRD, SPIKE; PMID 15231747, 17145710]; DVL3 [HPRD, HuRI, IntAct, SPIKE; PMID 16189514, 32296183]; EXOSC2 [HPRD, SPIKE; PMID 15231747, 17145710]; GIPC1 [HPRD, SPIKE; PMID 15231747, 17145710]; KHDRBS3 [HPRD, HuRI, IntAct, SPIKE; PMID 16189514, 32296183]; KRTAP4-12 [HPRD, SPIKE; PMID 16189514, 16713569]; LDOC1 [HPRD, IntAct, SPIKE; PMID 16189514, 19060904]; LSM2 [HPRD, Lit-BM-17, SPIKE; PMID 14667819, 15231747, 16189514]; LZTS2 [HINT, HuRI, IntAct; PMID 33961781, 32296183]; MDFI [HPRD, HuRI, IntAct, SPIKE; PMID 16189514, 19060904, 32296183, 16713569]; MIF [HPRD, SPIKE; PMID 15231747, 16189514]; PDLIM4 [HPRD, SPIKE; PMID 15231747, 16189514]; RALYL [HPRD, SPIKE; PMID 16189514]; THAP1 [HPRD, HuRI, IntAct, SPIKE; PMID 16189514, 32296183, 16713569]; TOP3B [HPRD, SPIKE; PMID 15231747, 16189514]; TRIM41 [HINT, HuRI, IntAct; PMID 33961781, 32296183]; ZBTB8A [HuRI, IntAct, SPIKE; PMID 16189514, 32296183]; ZBTB9 [HINT, IntAct; PMID 33961781, 20211142]; ZNF330 [HPRD, HuRI, IntAct, SPIKE; PMID 15231747, 32296183, 17145710]; [this gene product] [HINT, HPRD, HuRI, IntAct, Lit-BM-17; PMID 18255255, 15231747, 25416956, 32296183]

Intercellular roles and location: intracellular

Target: ZNF408
Identifier: Q9H9D4
Protein name: Zinc finger protein 408